Latromotide (JAN/INN)
KEGG drug D10810

## Properties
Formula: C60H105N17O12
Exact mass: 1255.8129
Mol weight: 1256.58

## Efficacy
Antineoplastic

## Cross-references
CAS: 1049674-65-8
PubChem: 319075070
